ITGB8
Type: protein
Organism: Homo sapiens
Identifier: P26012
Protein name: Integrin beta-8

Targets:
1. ITGB8 up-regulates the activity of PTK2 (indirect). PMID 15688067
2. ITGB8 up-regulates TGFB1 (indirect). PMID 11970960
3. ITGB8 is a component of Av/b8 integrin (complex). PMID 16988024